MNXR118930: reaction in the MetaNetX namespace

Reaction: NADH (MNXM10) + 4-trans-3-oxo-undecenoyl-CoA (MNXM147839) + H(+) (MNXM1) = (3R)-hydroxy, 4-trans-undecenoyl-CoA (MNXM147781) + NAD(+) (MNXM8)
Mass and charge balanced.
Compounds:
- NADH (MNXM10; chebi:57945), C21H27N7O14P2, charge -2, SMILES NC(=O)C1=CN([C@@H]2O[C@H](COP(=O)([O-])OP(=O)([O-])OC[C@H]3O[C@@H](N4C=NC5=C4N=CN=C5N)[C@H](O)[C@@H]3O)[C@@H](O)[C@H]2O)C=CC1
- 4-trans-3-oxo-undecenoyl-CoA (MNXM147839; metacycM:CPD-15678), C32H48N7O18P3S, charge -4, SMILES CCCCCC/C=C/C(=O)CC(=O)SCCNC(=O)CCNC(=O)[C@H](O)C(C)(C)COP(=O)([O-])OP(=O)([O-])OC[C@H]1O[C@@H](N2C=NC3=C2N=CN=C3N)[C@H](O)[C@@H]1OP(=O)([O-])[O-]
- H(+) (MNXM1; mnx:PROTON), H, charge 1, SMILES [H+]
- (3R)-hydroxy, 4-trans-undecenoyl-CoA (MNXM147781; metacycM:CPD-15662), C32H50N7O18P3S, charge -4, SMILES CCCCCC/C=C/[C@@H](O)CC(=O)SCCNC(=O)CCNC(=O)[C@H](O)C(C)(C)COP(=O)([O-])OP(=O)([O-])OC[C@H]1O[C@@H](N2C=NC3=C2N=CN=C3N)[C@H](O)[C@@H]1OP(=O)([O-])[O-]
- NAD(+) (MNXM8; chebi:57540), C21H26N7O14P2, charge -1, SMILES NC(=O)C1=CC=C[N+]([C@@H]2O[C@H](COP(=O)([O-])OP(=O)([O-])OC[C@H]3O[C@@H](N4C=NC5=C4N=CN=C5N)[C@H](O)[C@@H]3O)[C@@H](O)[C@H]2O)=C1
EC numbers: 1.1.1.M19

The same reaction in each source database:
- MetaCyc RXN-14792: (3R)-hydroxy, 4-trans-undecenoyl-CoA + NAD+ => 4-trans-3-oxo-undecenoyl-CoA + NADH + H+
- ModelSEED rxn48398: NAD + (3R)-hydroxy, 4-trans-undecenoyl-CoA = NADH + H+ + 4-trans-3-oxo-undecenoyl-CoA
